MNXR105998: Major Facilitator(MFS)

Reaction: propanoate (MNXM1094052) [side 1] + pyruvate (MNXM23) [side 2] = propanoate (MNXM1094052) [side 2] + pyruvate (MNXM23) [side 1]
Mass and charge balanced. Transport between compartments.
Compounds:
- propanoate (MNXM1094052; chebi:17272), C3H5O2, charge -1, SMILES CCC(=O)[O-]
- pyruvate (MNXM23; chebi:15361), C3H3O3, charge -1, SMILES CC(=O)C(=O)[O-]
EC numbers: 2.A.1.13.1

The same reaction in each source database:
- BiGG r2096 (Major Facilitator(MFS)): Pyruvate [cytosol] + Propionate (n-C3:0) [extracellular] = Propionate (n-C3:0) [cytosol] + Pyruvate [extracellular]
- VMH r2096: Propionate [cytosol] + Pyruvate [extracellular] => Pyruvate [cytosol] + Propionate [extracellular]
